MNXR162516: reaction in the MetaNetX namespace

Reaction: S-[2-carboxy-1-(1 H-imidazol-4-yl)ethyl]-L-cysteine (MNXM165124) + acetate (MNXM26) = N-acetyl-S-[2-carboxy-1-(1 H-imidazol-4-yl)ethyl]-L-cysteine (MNXM168488) + H2O (WATER)
Mass and charge balanced.
Compounds:
- S-[2-carboxy-1-(1 H-imidazol-4-yl)ethyl]-L-cysteine (MNXM165124; biggM:CE2089), C9H12N3O4S, charge -1, SMILES N[C@H](CSC(CC(=O)[O-])C1=CN=CN1)C(=O)O
- acetate (MNXM26; chebi:30089), C2H3O2, charge -1, SMILES CC(=O)[O-]
- N-acetyl-S-[2-carboxy-1-(1 H-imidazol-4-yl)ethyl]-L-cysteine (MNXM168488; biggM:CE2088), C11H13N3O5S, charge -2, SMILES CC([O-])=N[C@H](CSC(CC(=O)[O-])C1=CN=CN1)C(=O)O
- H2O (WATER; mnx:WATER), H2O, charge 0, SMILES [H]O[H]

The same reaction in each source database:
- BiGG RE3630C: Acetate + S-[2-carboxy-1-(1 H-imidazol-4-yl)ethyl]-L-cysteine = H2O H2O + N-acetyl-S-[2-carboxy-1-(1 H-imidazol-4-yl)ethyl]-L-cysteine
- VMH RE3630C: Water + N-acetyl-S-[2-carboxy-1-(1 H-imidazol-4-yl)ethyl]-L-cysteine => Acetate + S-[2-carboxy-1-(1 H-imidazol-4-yl)ethyl]-L-cysteine
